POLM: pathway-derived functional interactions
Reactome functional interaction network. Organism: Homo sapiens.

- POLM is functionally linked, without direction, to [same complex, shared input] APLF, APTX, DCLRE1C, LIG4, NHEJ1, PNKP, PRKDC, XRCC4, XRCC5, XRCC6.